EGLN1 (Homo sapiens): relations recorded in PathBank
The pairs below are inferred automatically from reactions and complexes. Any citations are for those, not for the pair itself.

EGLN1 catalyses a step that follows the step catalysed by ABAT; GOT2; GPT [PMID 1931970, 9119391, 11292861, 11292862, 11598268, 11863375 and 16 more]; GPT2; TAT.